Reaction: squalene (MNXM1363956) + O2 (MNXM735438) + NADPH (MNXM738702) = NADP(+) (MNXM5) + (S)-2,3-epoxysqualene (MNXM727928)
Not balanced or not checked.

The same reaction in each source database:
- ModelSEED: NADPH + O2 + Supraene = NADP + Squalene 2,3-oxide

Names: RXN66-282; reac_1230

Source identifiers: ModelSEED rxn31029
MetaNetX MNXR179593
